Biosynthesis of capsular polysaccharide in Pasteurella multocida

Organism: Pasteurella multocida (NCBI taxon 747)
Biosynthetic class: saccharide
Locus: AF302466.1
Annotation: completeness unknown, quality questionable.

Compounds
- capsular polysaccharide

Genes, in cluster order
- lipB (AAK17908.1): LipB. predicted role: biosynthetic, additional; domains Capsule_synth
- ecbA (AAK17909.1): UDP-N-acetylglucosamine 2-epimerase EcbA. predicted role: biosynthetic, additional; domains Epimerase_2
- ecbB (AAK17910.1): UDP-N-acetyl-D-mannosaminuronic acid dehydrogenase EcbB. predicted role: biosynthetic, additional
- ecbJ (AAK17912.1): putative glycosyltransferase EcbJ. predicted role: biosynthetic, additional; domains Glycos_transf_2
- ecbK (AAK17911.1): EcbK
- ecbD (AAK17913.1): EcbD
- ecbE (AAK17914.1): EcbE
- ecbF (AAK17915.1): EcbF
- ecbG (AAK17916.1): EcbG. predicted role: biosynthetic, additional; domains APH
- ecbI (AAK17917.1): EcbI
- lipA (AAK17918.1): LipA

References: PMID 11230405